Pathway figure: Protein export pathway in P
Paper: An overview of the interconnectedness of the PEXEL and non-PEXEL mediated protein export in Plasmodium falciparum. Sudipta Das, et al. iScience. 2025 Oct 17;28(10). PMC12483598, F1

Caption: The protein export pathway in P. falciparum involves the trafficking of both PEXEL proteins and PNEPs are being shownIn case of PEXEL proteins, both integral membrane and soluble proteins follow a similar route starting from the synthesis of proteins and their entry into the Endoplasmic Reticulum (ER) (stage I) followed by Plasmepsin V (PM-V) based processing (stage II). However, there are some exceptions to this general scheme of PEXEL protein export. Some PEXEL proteins contain recessed signal sequences in their N termini while some exported proteins do not contain any ER-specific signal sequences, which can be recognized and cleaved by resident signal proteases. Following PEXEL processing, these proteins are exported to the parasite periphery through ER-based secretory vesicles (stage III). These vesicles fuse with the parasite plasma membrane (PPM) to release their cargo. Soluble proteins are released into the parasitophorous vacuole (PV) while transmembrane (TM) proteins are transferred to the parasite plasma membrane (PPM). Soluble proteins are picked up by PTEX translocon (Plasmodium Translocon of Exported Proteins) from the PV, while the TM proteins undergo another extraction step at the PPM in order to come into contact with the PTEX. Following an unfolding step, all exported proteins are translocated by PTEX into the iRBC cytosol. These exported proteins are further trafficked into the iRBC cytosol, Maurer’s clefts, and to the iRBC membrane through the possible involvement of various secondary factors. As per our current knowledge, PNEPs (soluble and transmembrane domain containing) follow a similar export pathway. However, PNEPs do not undergo the multistep processing and are directly packaged into secretory vesicles from the ER. The PNEPs are similarly recognized and transferred by PTEX at the PVM. The export of PEXEL proteins and PNEPs converge into the same pathway at the PVM
